DAZL (deleted in azoospermia-like)
Signalling relations curated in SPIKE. Organism: Homo sapiens.

- Interacts with: DAZ1 (Y2H) [PMID 12511597, 17145710]; DAZAP2 (IP) [PMID 16713569]